EC 6.6.1.1: magnesium chelatase (BRENDA) (part 3 of 3)
Reaction: ATP + protoporphyrin IX + Mg2+ + H2O = ADP + phosphate + Mg-protoporphyrin IX + 2 H+

Subunits:
- 1 * 110000, gel filtration, BchH subunit; Cereibacter sphaeroides [Karger 2001]
- 1 * 140000, BchH subunit; Cereibacter sphaeroides [Willows 1996]
- 1 * 148000, gel filtration, ChlH subunit; Synechocystis sp. [Karger 2001]
- ChlH forms high-molecular aggregates when preincubated with ATP and Mg2+; Synechocystis sp. [Karger 2001]
- ChlI subunit forms high-molecular-mass aggregates; Synechocystis sp. [Reid 2002]
- H subunit is a monomer and I subunit is a dimer, determined by dynamic-light-scattering studies; Pisum sativum [Walker 1997]
- I subunit is hexameric; Rhodobacter capsulatus [Fodje 2001]
- M1 and M2 domains of ChlD subunit participate in homodimerization and interaction between ChlI and ChlD; Nicotiana tabacum [Grafe 1999]
- enzyme interacts with the next enzyme in the pathway, magnesium protoporphyrine IX methyltransferase BchM. Activitiy of BchM in presence of isoform BchH1 is 132% of the activity of BchM alone; Chlorobaculum tepidum [Johnson 2008]
- enzyme interacts with the next enzyme in the pathway, magnesium protoporphyrine IX methyltransferase BchM. Activitiy of BchM in presence of isoform BchH2 is 157% of the activity of BchM alone; Chlorobaculum tepidum [Johnson 2008]
- enzyme interacts with the next enzyme in the pathway, magnesium protoporphyrine IX methyltransferase BchM. Activitiy of BchM in presence of isoform BchH3 is 68% of the activity of BchM alone; Chlorobaculum tepidum [Johnson 2008]
- enzyme is composed of subunits BchI, BchD, BchH. The BchIBchD complex has intrinsic ATPase activity, and addition of BchH greatly increased ATPase activity. This is concentration-dependent and gives sigmoidal kinetics. ATPase activity is about 40fold higher than magnesium chelatase activity and continues despite cessation of magnesium chelation, implying secondary roles for ATP hydrolysis; Rhodobacter capsulatus [Sawicki 2008]
- the 40000 Da subunit functions as a chaperon that is esential for the survival of the 70000 Da subunit. The ATPase activity of the 40000 Da subunit is essential for this function. Binding between the two subunits is not sufficient to maintain the 70000 Da subunit in the cell; Hordeum vulgare [Lake 2004]
- the enzyme has three subunits, BchI, BchH and BchD; Cereibacter sphaeroides, Rhodobacter capsulatus, Prosthecochloris vibrioformis [Walker 1997, Fodje 2001, Petersen 1998, Willows 1996]
- the enzyme has three subunits, ChlI, ChlH and ChlD; Hordeum vulgare, Pisum sativum, Glycine max, Nicotiana tabacum [Walker 1997, Nakayama 1995, Papenbrock 1997]
- x * 150000, subunit ChlH, SDS-PAGE; Hordeum vulgare, Oryza sativa, Chlamydomonas reinhardtii [Mueller 2014]
- x * 153491, calculation from sequence of cDNA, ChlH subunit; Glycine max [Nakayama 1998]
- x * 38000, SDS-PAGE, a construct expressing I subunit; Prosthecochloris vibrioformis [Petersen 1998]
- x * 40000 + x * 70000 + x * 140000; Hordeum vulgare [Lake 2004]
- x * 40000, SDS-PAGE, I subunit; Glycine max [Nakayama 1995]
- x * 42000, SDS-PAGE, a construct expressing I subunit; Prosthecochloris vibrioformis [Petersen 1998]
- x * 44000, SDS-PAGE, ChlI subunit; Arabidopsis thaliana [Rissler 2002]
- x * 46000, calculation from sequence of cDNA, I subunit; Arabidopsis thaliana, Glycine max [Walker 1997, Nakayama 1995]
- x * 60000, calculation from sequence of cDNA, D subunit; Synechocystis sp. [Walker 1997]
- x * 73000, calculation from sequence of cDNA, D subunit; Rhodobacter capsulatus [Walker 1997]
- x * 82900, calculation from sequence of cDNA, D subunit; Nicotiana tabacum [Papenbrock 1997]
- x * 87000, calculation from sequence of cDNA, D subunit; Cereibacter sphaeroides [Walker 1997]
- x * 90000-130000, gel filtration, BchI subunit; Hordeum vulgare [Hansson 2002]
- dimer (2 * 40000, BchI subunit); Cereibacter sphaeroides [Willows 1996]
- heterotrimer (1 * 148000 + 1 * 39000 + 1 * 73000, subunits ChlH, ChlI and ChlD); Synechocystis sp. [Davison 2011]
- heterotrimer (1 * 150000 + 1 * 70000 + 1 * 40000, SDS-PAGE); Thermosynechococcus vestitus [Adams 2014b]
- homodimer (2 * 150000, subunit ChlH, SDS-PAGE); Synechocystis sp. PCC 6803 [Chen 2015]
- octamer (8 * 70000, D subunit, the molecular mass of the polymeric protein is approximately 550000 Da); Cereibacter sphaeroides [Willows 1996]
- trimer (1 * 40000 (I-subunit) + 1 * 70000 (D-subunit) + 1 * 140000 (H-subunit)); Rhodobacter capsulatus [Sirijovski 2006]
- trimer (the large enzyme complex consists of three subunits: Bch/ChlI, Bch/ChlD and Bch/ChlH in bacteriochlorophyll and chlorophyll producing species. The D and I subunits are members of the AAA+ (ATPases associated with various cellular activities) superfamily of enzymes, and they form a complex that binds to H, the site of metal ion insertion); Synechocystis sp. PCC 6803 [Farmer 2019]

Molecular weight:
- 110000 Da (1 * 110000, gel filtration, BchH subunit); Cereibacter sphaeroides [Karger 2001]
- 140000 Da (1 * 140000, BchH subunit); Cereibacter sphaeroides [Willows 1996]
- 140000 Da (1 * 40000 (I-subunit) + 1 * 70000 (D-subunit) + 1 * 140000 (H-subunit)); Rhodobacter capsulatus [Sirijovski 2006]
- 140000 Da (x * 40000 + x * 70000 + x * 140000); Hordeum vulgare [Lake 2004]
- 148000 Da; Thermosynechococcus vestitus [Qian 2012]
- 148000 Da (1 * 148000 + 1 * 39000 + 1 * 73000, subunits ChlH, ChlI and ChlD); Synechocystis sp. [Davison 2011]
- 148000 Da (1 * 148000, gel filtration, ChlH subunit); Synechocystis sp. [Karger 2001]
- 150000 Da (subunit H ChlH, SDS-PAGE); Pisum sativum, Arabidopsis thaliana [Adhikari 2009]
- 153491 Da (x * 153491, calculation from sequence of cDNA, ChlH subunit); Glycine max [Nakayama 1998]
- 38000 Da (x * 38000, SDS-PAGE, a construct expressing I subunit); Prosthecochloris vibrioformis [Petersen 1998]
- 39000 Da (1 * 148000 + 1 * 39000 + 1 * 73000, subunits ChlH, ChlI and ChlD); Synechocystis sp. [Davison 2011]
- 40000 Da (1 * 40000 (I-subunit) + 1 * 70000 (D-subunit) + 1 * 140000 (H-subunit)); Rhodobacter capsulatus [Sirijovski 2006]
- 40000 Da (2 * 40000, BchI subunit); Cereibacter sphaeroides [Willows 1996]
- 40000 Da (x * 40000 + x * 70000 + x * 140000); Hordeum vulgare [Lake 2004]
- 40000 Da (x * 40000, SDS-PAGE, I subunit); Glycine max [Nakayama 1995]
- 42000 Da (x * 42000, SDS-PAGE, a construct expressing I subunit); Prosthecochloris vibrioformis [Petersen 1998]
- 43000 Da (subunit I ChlI, SDS-PAGE); Arabidopsis thaliana [Adhikari 2009]
- 44000 Da (subunit I ChlI, SDS-PAGE); Pisum sativum [Adhikari 2009]
- 44000 Da (x * 44000, SDS-PAGE, ChlI subunit); Arabidopsis thaliana [Rissler 2002]
- 46000 Da (x * 46000, calculation from sequence of cDNA, I subunit); Arabidopsis thaliana, Glycine max [Walker 1997, Nakayama 1995]
- 60000 Da (x * 60000, calculation from sequence of cDNA, D subunit); Synechocystis sp. [Walker 1997]
- 70000 Da (1 * 40000 (I-subunit) + 1 * 70000 (D-subunit) + 1 * 140000 (H-subunit)); Rhodobacter capsulatus [Sirijovski 2006]
- 70000 Da (8 * 70000, D subunit, the molecular mass of the polymeric protein is approximately 550000 Da); Cereibacter sphaeroides [Willows 1996]
- 70000 Da (x * 40000 + x * 70000 + x * 140000); Hordeum vulgare [Lake 2004]
- 73000 Da (1 * 148000 + 1 * 39000 + 1 * 73000, subunits ChlH, ChlI and ChlD); Synechocystis sp. [Davison 2011]
- 73000 Da (x * 73000, calculation from sequence of cDNA, D subunit); Rhodobacter capsulatus [Walker 1997]
- 82900 Da (x * 82900, calculation from sequence of cDNA, D subunit); Nicotiana tabacum [Papenbrock 1997]
- 87000 Da (x * 87000, calculation from sequence of cDNA, D subunit); Cereibacter sphaeroides [Walker 1997]
- 93000 Da (subunit D ChlD, SDS-PAGE); Pisum sativum [Adhikari 2009]
- 94000 Da (subunit D ChlD, SDS-PAGE); Arabidopsis thaliana [Adhikari 2009]

pH optimum:
- 7.7 (assay at); Thermosynechococcus vestitus, Synechocystis sp. [Adams 2014a, Adams 2013]
- 8; Rhodobacter capsulatus [Willows 1998]
- 8.5 (assay at); Rhodobacter capsulatus [Lundqvist 2013]

Temperature optimum:
- 20-22 °C (assay at); Cereibacter sphaeroides, Rhodobacter capsulatus [Gorchein 1997]
- 22 °C (assay at); Rhodobacter capsulatus [Lundqvist 2013]
- 28 °C (assay at); Nicotiana tabacum [Papenbrock 1999]
- 30 °C (assay at); Rhodobacter capsulatus [Willows 2003]
- 32 °C (assay at); Hordeum vulgare [Hansson 2002]
- 34 °C (assay at); Synechocystis sp. [Adams 2013]
- 50 °C; Thermosynechococcus vestitus [Adams 2014a]

pH stability:
- inactive below pH 6.0 and above pH 10.5; Rhodobacter capsulatus [Willows 1998]

Thermal stability:
- 55 °C (melting temperature); Thermosynechococcus vestitus [Adams 2014a]

Stability:
- 26% loss of activity in chloroplasts subjected to hypotonic lysis and freeze-thaw cycles; Pisum sativum [Walker 1991]
- high concentrations of protoporphyrin, ATP and Mg2+ during gentle lysis, stabilise; Cucumis sativus [Walker 1997]

Crystal structure:
- multiple wavelength anomalous dispersion method; Rhodobacter capsulatus [Fodje 2001]
- sitting-drop vapour diffusion method, high-resolution 1.6 A crystal structure of a 45 kDa truncated construct of ChlH; Thermosynechococcus vestitus [Adams 2020]
- sitting-drop vapour diffusion method, high-resolution 2.5 A resolution structure of full-length wild-type ChlH; Synechocystis sp. PCC 6803 [Adams 2020]
- subunit BchH, at 25 A resolution. The apo structure contains three major lobe-shaped domains connected at a single point with additional densities at the tip of two lobes termed the thumb and finger. The substrate-bound BchH complex BchH Proto shows a distinct conformational change in the thumb and finger subdomains. Prolonged proteolysis of native apo-BchH produces a stable C-terminal fragment of 45 kDa, and protoporphyrin protects the full-length polypeptide from degradation; Rhodobacter capsulatus [Sirijovski 2008]
- using electron microscopy and small-angle x-ray scattering the structure of ChlH subunit is investigated. ChlH is a large, 148-kDa protein of 1326 residues, forming a cage-like assembly comprising the majority of the structure, attached to a globular N-terminal domain of 16 kDa by a narrow linker region. This N-terminal domain is adjacent to a 5 nm-diameter opening in the structure that allows access to a cavity; Thermosynechococcus vestitus [Qian 2012]
- vapor diffusion method, using 0.85 M sodium citrate, pH 7.0 and 2 mM dithiothreitol; Synechocystis sp. PCC 6803 [Chen 2015]

Cloning:
- BchD, BchI and BchH proteins are expressed in Escherichia coli from the respective cloned Rhodobacter capsulatus genes; Rhodobacter capsulatus [Willows 2003]
- cloning and sequencing of xantha-f mutants (140000 Da subunit); Hordeum vulgare [Olsson 2004]
- coproduction of recombinant ChlD and ChlH in Escherichia coli yields a ChlDH complex; Synechocystis sp. PCC 6803 [Farmer 2019]
- expressed in Escherichia coli; Rhodobacter capsulatus [Lundqvist 2010]
- expressed in Escherichia coli and Arabidopsis thaliana Col-0 after transformation with Agrobacterium tumefaciens; Arabidopsis thaliana [Wu 2009]
- expressed in Escherichia coli as a His-tagged fusion protein; Synechocystis sp., Thermosynechococcus vestitus, Rhodobacter capsulatus [Adams 2014a, Qian 2012, Lundqvist 2013, Adams 2013]
- expressed in Escherichia coli BL21 cells; Arabidopsis thaliana, Oryza sativa [Tsuzuki 2011, Luo 2018]
- expressed in Escherichia coli BL21(DE3) cells; Synechocystis sp. PCC 6803, Hordeum vulgare, Oryza sativa, Chlamydomonas reinhardtii [Chen 2015, Mueller 2014]
- expressed in Escherichia coli Rosetta 2 pLysS cells; Thermosynechococcus vestitus [Adams 2014b]
- expressed in Escherichia coli Rosetta2(DE3) pLysS cells; Synechocystis sp. PCC 6803 [Adams 2016]
- expression in Arabidopsis thaliana; Glycine max [Zhang 2018]
- expression in Escherichia coli; Prosthecochloris vibrioformis, Cereibacter sphaeroides, Synechocystis sp., Rhodobacter capsulatus, Pisum sativum, Arabidopsis thaliana, Chlorobaculum tepidum [Petersen 1998, Karger 2001, Jensen 2000, Willows 1998, Luo 1999, Willows 1996, Ikegami 2007, Johnson 2008]
- expression of bchD gene in Escherichia coli; Cereibacter sphaeroides, Rhodobacter capsulatus [Walker 1997, Willows 2003]
- expression of central CHLD region in yeast; Nicotiana tabacum [Grafe 1999]
- expression of mutant maize ChlI alleles in Nicotiana benthamiana results in the formation of chlorotic lesions within 4 d of inoculation. Transient expression provides a convenient, high-throughput, qualitative assay for functional variation in the CHLI protein; Zea mays [Sawers 2006a]
- mutant enzymes are expressed in Escherichia coli; Synechocystis sp. [Davison 2011]
- Rhodobacter capsulatus H-subunit produced in Escherichia coli; Rhodobacter capsulatus [Sirijovski 2006]

Purification:
- cation exchange chromatography; Rhodobacter capsulatus [Willows 1998]
- HisTrap column chromatography and Superdex 200 gel filtration; Hordeum vulgare, Oryza sativa, Chlamydomonas reinhardtii [Mueller 2014]
- HisTrap Ni2+ crude FF chelating column chromatography, gel filtration; Rhodobacter capsulatus [Sawicki 2010]
- immobilized metal affinity chromatography, Q-Sepharose column chromatography, and Superdex 200 gel filtration; Thermosynechococcus vestitus [Adams 2014b]
- metal affinity column chromatography; Synechocystis sp. PCC 6803 [Adams 2016]
- mutant enzymes are purified by Ni2+ affinity column chromatography; Synechocystis sp. [Davison 2011]
- Ni-NTA agarose column chromatography and glutathione Sepharose 4B bead chromatography; Arabidopsis thaliana [Tsuzuki 2011]
- Ni-NTA column chromatography and Superdex 200 gel filtration; Synechocystis sp. PCC 6803 [Chen 2015]
- recombinant enzyme; Arabidopsis thaliana [Ikegami 2007]
- using Ni-NTA chromatography; Synechocystis sp., Thermosynechococcus vestitus, Rhodobacter capsulatus [Adams 2014a, Qian 2012, Lundqvist 2013, Adams 2013]

Application:
- agriculture (use of the CLCrV silencing vector to study gene function in cotton, via replacement of the CLCrV coat protein gene by up to 500 bp of DNA homologous to the magnesium chelatase subunit I gene ChlI. Temperature can have a major impact on the extent of geminivirus-induced gene silencing); Gossypium hirsutum [Tuttle 2008]

Names used:
- ABAR; Arabidopsis thaliana [Shang 2010]
- ABAR (369 amino acid residues (631-999) of chelatase H subunit); Arabidopsis thaliana [Wu 2009]
- ABAR/CHLH (putative abscisic acid receptor/chelatase H subunit); Arabidopsis thaliana [Wu 2009]
- BchD; Cereibacter sphaeroides [Jaschke 2011]
- BchD (magnesium chelatase subunit); Rhodobacter capsulatus [Sawicki 2010]
- BchH (magnesium chelatase subunit); Rhodobacter capsulatus [Sawicki 2010]
- BchI (38 kDa subunit I, Mg-chelatase consists of three subunits BchH, BchD and BchI, subunits D and I form the AAA+ motor complex in the presence of ATP and Mg2+, whereas subunit H binds protoporphyrin IX); Rhodobacter capsulatus [Lundqvist 2010]
- BchI (magnesium chelatase subunit); Rhodobacter capsulatus [Sawicki 2010]
- BchID; Rhodobacter capsulatus [Lundqvist 2013]
- chelatase H; Thermosynechococcus vestitus [Adams 2014a]
- chelatase H subunit; Thermosynechococcus vestitus [Qian 2012]
- ChlD; Oryza sativa Japonica Group, Oryza sativa Indica Group [Liang 2021]
- ChlD (subunit); Oryza sativa, Chlamydomonas reinhardtii [Luo 2018, Ruan 2017, Chekunova 2014]
- ChlH; Arabidopsis thaliana, Thermosynechococcus vestitus, Synechocystis sp. PCC 6803 [Shang 2010, Qian 2012, Du 2012, Adams 2020]
- ChlH (catalytic subunit); Synechocystis sp. PCC 6803 [Chen 2015]
- ChlH (magnesium chelatase H subunit); Prunus avium [Ren 2011]
- ChlH (subunit); Arabidopsis thaliana, Thermosynechococcus vestitus, Hordeum vulgare, Oryza sativa, Chlamydomonas reinhardtii [Tsuzuki 2011, Adhikari 2011, Adams 2014b, Mueller 2014, Chekunova 2014]
- ChlH (subunit of the magnesium chelatase); Synechocystis sp. [Davison 2011]
- ChlHID; Synechocystis sp. [Davison 2011]
- CHLI; Arabidopsis thaliana [Ikegami 2007]
- CHLI (subunit); Synechocystis sp. PCC 6803, Chlamydomonas reinhardtii [Adams 2016, Chekunova 2014]
- CHLI protein; Zea mays [Sawers 2006a]
- CHLI1; Arabidopsis thaliana [Tomiyama 2014a, Tomiyama 2014b]
- ChlI1a; Glycine max [Campbell 2015]
- ChlI1b; Glycine max [Campbell 2015]
- ChlII (subunit); Synechocystis sp. PCC 6803 [Adams 2016]
- H subunit of Mg-chelatase; Arabidopsis thaliana [Du 2012]
- magnesium chelatase; Hordeum vulgare, Arabidopsis thaliana, Rhodobacter capsulatus, Synechocystis sp. [Mueller 2009, Wu 2009, Lundqvist 2010, Adams 2014a, Adams 2013]
- magnesium chelatase D subunit; Oryza sativa Japonica Group, Oryza sativa Indica Group [Liang 2021]
- magnesium-protoporphyrin IX chelatase; Arabidopsis thaliana [Shang 2010]
- Mg chelatase; Zea mays, Cereibacter sphaeroides, Arabidopsis thaliana, Hordeum vulgare, Oryza sativa, Chlamydomonas reinhardtii [Sawers 2006a, Jaschke 2011, Adhikari 2011, Braumann 2014, Mueller 2014]
- Mg-chelatase; Rhodobacter capsulatus, Synechocystis sp., Oryza sativa, Glycine max [Lundqvist 2010, Davison 2011, Luo 2018, Campbell 2015]
- Mg-chelatase (consists of three subunits interactions BchH or ChlH, BchD or ChlD, and BchI or ChlI); Pisum sativum, Arabidopsis thaliana [Adhikari 2009]
- Mg-chelatase H (subunit); Arabidopsis thaliana [Tsuzuki 2011, Shang 2010]
- Mg-chelatase I subunit 1; Arabidopsis thaliana [Tomiyama 2014a, Tomiyama 2014b]
- Mg2+-chelatase; Oryza sativa [Ruan 2017]
- MGCH; Thermosynechococcus vestitus, Synechocystis sp. PCC 6803, Chlamydomonas reinhardtii [Adams 2014b, Chen 2015, Chekunova 2014]
- Oil Yellow1; Zea mays [Sawers 2006b]
- Oil Yellow1 (Oil yellow1 (Oy1) gene encodes the I subunit of magnesium chelatase); Zea mays [Sawers 2006b]
- Oy1; Zea mays [Sawers 2006b]
- Oy1 (Oil yellow1 (Oy1) gene encodes the I subunit of magnesium chelatase); Zea mays [Sawers 2006b]
- SlCHLHn (magnesium chelatase H subunit); Solanum lycopersicum [Li 2022]
- XanF (subunit); Hordeum vulgare [Braumann 2014]
- XanF (subunit H); Hordeum vulgare [Mueller 2009]
- XanG (subunit); Hordeum vulgare [Braumann 2014]
- XanH (subunit); Hordeum vulgare [Braumann 2014]
- Xantha-f (gene name of subunit H); Hordeum vulgare [Mueller 2009]
- YGL; Oryza sativa [Ruan 2017]
- YGL53; Oryza sativa Japonica Group, Oryza sativa Indica Group [Liang 2021]
- ZmChlI; Zea mays [Sawers 2006b]

References:
[Walker 1991] Walker, C.J.; Weinstein, J.D. In vitro assay of the chlorophyll biosynthetic enzyme Mg-chelatase: resolution of the activity into soluble and membrane-bound fractions (1991), Proc. Natl. Acad. Sci. USA, 88, 5789-5793.
[Walker 1997] Walker, C.J.; Willows, R.D. Mechanism and regulation of Mg-chelatase (1997), Biochem. J., 327, 321-333.
[Fodje 2001] Fodje, M.N.; Hansson, A.; Hansson, M.; Olsen, J.G.; Gough, S.; Willows, R.D.; Al-Karadaghi, S. Interplay between an AAA module and an integrin I domain may regulate the function of magnesium chelatase (2001), J. Mol. Biol., 311, 111-122.
[Nakayama 1995] Nakayama, M.; Masuda, T.; Sato, N.; Yamagata, H.; Bowler, C.; Ohta, H.; Shioi, Y.; Takamiya, K. Cloning, subcellular localization and expression of CHL1, a subunit of magnesium-chelatase in soybean (1995), Biochem. Biophys. Res. Commun., 215, 422-428.
[Gorchein 1997] Gorchein, A. Cell-free activity of magnesium chelatase in Rhodobacter spheroides and Rhodobacter capsulatus (1997), Biochem. Soc. Trans., 25, 82S.
[Reid 2002] Reid, J.D.; Hunter, C.N. Current understanding of the function of magnesium chelatase (2002), Biochem. Soc. Trans., 30, 643-645.
[Papenbrock 1999] Papenbrock, J.; Mock, H.P.; Kruse, E.; Grimm, B. Expression studies in tetrapyrrole biosynthesis: inverse maxima of magnesium chelatase and ferrochelatase activity during cyclic photoperiods (1999), Planta, 208, 264-273.
[Grafe 1999] Grafe, S.; Saluz, H.P.; Grimm, B.; Hanel, F. Mg-chelatase of tobacco: the role of the subunit CHL D in the chelation step of protoporphyrin IX (1999), Proc. Natl. Acad. Sci. USA, 96, 1941-1946.
[Hansson 2002] Hansson, A.; Willows, R.D.; Roberts, T.H.; Hansson, M. Three semidominant barley mutants with single amino acid substitutions in the smallest magnesium chelatase subunit form defective AAA+ hexamers (2002), Proc. Natl. Acad. Sci. USA, 99, 13944-13949.
[Willows 2003] Willows, R.D.; Lake, V.; Roberts, T.H.; Beale, S.I. Inactivation of Mg chelatase during transition from anaerobic to aerobic growth in Rhodobacter capsulatus (2003), J. Bacteriol., 185, 3249-3258.
[Petersen 1998] Petersen, B.L.; Jensen, P.E.; Gibson, L.C.D.; Stummann, B.M.; Hunter, C.N.; Henningsen, K.W. Reconstitution of an active magnesium chelatase enzyme complex from the bchI, -D, and -H gene products of the green sulfur bacterium Chlorobium vibrioforme expressed in Escherichia coli (1998), J. Bacteriol., 180, 699-704.
[Karger 2001] Karger, G.A.; Reid, J.D.; Hunter, C.N. Characterization of the binding of deuteroporphyrin IX to the magnesium chelatase H subunit and spectroscopic properties of the complex (2001), Biochemistry, 40, 9291-9299.
[Jensen 2000] Jensen, P.E.; Reid, J.D.; Hunter, C.N. Modification of cysteine residues in the ChlI and ChlH subunits of magnesium chelatase results in enzyme inactivation (2000), Biochem. J., 352, 435-441.
[Willows 1998] Willows, R.D.; Beale, S.I. Heterologous expression of the Rhodobacter capsulatus BchI, -D, and -H genes that encode magnesium chelatase subunits and characterization of the reconstituted enzyme (1998), J. Biol. Chem., 273, 34206-34213.
[Nakayama 1998] Nakayama, M.; Masuda, T.; Bando, T.; Yamagata, H.; Ohta, H.; Takamiya, K. Cloning and expression of the soybean chlH gene encoding a subunit of Mg-chelatase and localization of the Mg2+ concentration-dependent ChlH protein within the chloroplast (1998), Plant Cell Physiol., 39, 275-284.
[Rissler 2002] Rissler, H.M.; Collakova, E.; DellaPenna, D.; Whelan, J.; Pogson, B.J. Chlorophyll biosynthesis. Expression of a second Chl I gene of magnesium chelatase in Arabidopsis supports only limited chlorophyll synthesis (2002), Plant Physiol., 128, 770-779.
[Luo 1999] Luo, M.; Weinstein, J.D.; Walker, C.J. Magnesium chelatase subunit D from pea: characterization of the cDNA, heterologous expression of an enzymatically active protein and immunoassay of the native protein (1999), Plant Mol. Biol., 41, 721-731.
[Papenbrock 1997] Papenbrock, J.; Grafe, S.; Kruse, E.; Hanel, F.; Grimm, B. Mg-chelatase of tobacco: identification of a Chl D cDNA sequence encoding a third subunit, analysis of the interaction of the three subunits with the yeast two-hybrid system, and reconstitution of the enzyme activity by co-expression of recombinant CHL D, CHL H and CHL I (1997), Plant J., 12, 981-990.
[Willows 1996] Willows, R.D.; Gibson, L.C.; Kanangara, C.G.; Hunter, C.N.; von Wettstein, D. Three separate proteins constitute the magnesium chelatase of Rhodobacter sphaeroides (1996), Eur. J. Biochem., 235, 438-443.
[Lake 2004] Lake, V.; Olsson, U.; Willows, R.D.; Hansson, M. ATPase activity of magnesium chelatase subunit I is required to maintain subunit D in vivo (2004), Eur. J. Biochem., 271, 2182-2188.
[Olsson 2004] Olsson, U.; Sirijovski, N.; Hansson, M. Characterization of eight barley xantha-f mutants deficient in magnesium chelatase (2004), Plant Physiol. Biochem., 42, 557-564.
[Sirijovski 2006] Sirijovski, N.; Olsson, U.; Lundqvist, J.; Al-Karadaghi, S.; Willows, R.D.; Hansson, M. ATPase activity associated with the magnesium chelatase H-subunit of the chlorophyll biosynthetic pathway is an artefact (2006), Biochem. J., 400, 477-484.
[Ikegami 2007] Ikegami, A.; Yoshimura, N.; Motohashi, K.; Takahashi, S.; Romano, P.G.; Hisabori, T.; Takamiya, K.; Masuda, T. The CHLI1 subunit of Arabidopsis thaliana magnesium chelatase is a target protein of the chloroplast thioredoxin (2007), J. Biol. Chem., 282, 19282-19291.
[Sawers 2006a] Sawers, R.J.; Farmer, P.R.; Moffett, P.; Brutnell, T.P. In planta transient expression as a system for genetic and biochemical analyses of chlorophyll biosynthesis (2006), Plant Methods, 2, 15.
[Sawers 2006b] Sawers, R.J.; Viney, J.; Farmer, P.R.; Bussey, R.R.; Olsefski, G.; Anufrikova, K.; Hunter, C.N.; Brutnell, T.P. The maize Oil yellow1 (Oy1) gene encodes the I subunit of magnesium chelatase (2006), Plant Mol. Biol., 60, 95-106.
[Johnson 2008] Johnson, E.T.; Schmidt-Dannert, C. Characterization of three homologs of the large subunit of the magnesium chelatase from Chlorobaculum tepidum and interaction with the magnesium protoporphyrin IX methyltransferase (2008), J. Biol. Chem., 283, 27776-27784.
[Sirijovski 2008] Sirijovski, N.; Lundqvist, J.; Rosenbaeck, M.; Elmlund, H.; Al-Karadaghi, S.; Willows, R.D.; Hansson, M. Substrate-binding model of the chlorophyll biosynthetic magnesium chelatase BchH subunit (2008), J. Biol. Chem., 283, 11652-11660.
[Sawicki 2008] Sawicki, A.; Willows, R.D. Kinetic analyses of the magnesium chelatase provide insights into the mechanism, structure, and formation of the complex (2008), J. Biol. Chem., 283, 31294-31302.
[Tuttle 2008] Tuttle, J.R.; Idris, A.M.; Brown, J.K.; Haigler, C.H.; Robertson, D. Geminivirus-mediated gene silencing from Cotton leaf crumple virus is enhanced by low temperature in cotton (2008), Plant Physiol., 148, 41-50.
[Adhikari 2009] Adhikari, N.D.; Orler, R.; Chory, J.; Froehlich, J.E.; Larkin, R.M. Porphyrins promote the association of GENOMES UNCOUPLED 4 and a Mg-chelatase subunit with chloroplast membranes (2009), J. Biol. Chem., 284, 24783-24796.
[Mueller 2009] Mueller, A.H.; Hansson, M. The barley magnesium chelatase 150-kd subunit is not an abscisic acid receptor (2009), Plant Physiol., 150, 157-166.
[Wu 2009] Wu, F.Q.; Xin, Q.; Cao, Z.; Liu, Z.Q.; Du, S.Y.; Mei, C.; Zhao, C.X.; Wang, X.F.; Shang, Y.; Jiang, T.; Zhang, X.F.; Yan, L.; Zhao, R.; Cui, Z.N.; Liu, R.; Sun, H.L.; Yang, X.L.; Su, Z.; Zhang, D.P. The magnesium-chelatase H subunit binds abscisic acid and functions in abscisic acid signaling: new evidence in Arabidopsis (2009), Plant Physiol., 150, 1940-1954.
[Lundqvist 2010] Lundqvist, J.; Elmlund, H.; Wulff, R.P.; Berglund, L.; Elmlund, D.; Emanuelsson, C.; Hebert, H.; Willows, R.D.; Hansson, M.; Lindahl, M.; Al-Karadaghi, S. ATP-induced conformational dynamics in the AAA+ motor unit of magnesium chelatase (2010), Structure, 18, 354-365.
[Sawicki 2010] Sawicki, A.; Willows, R.D. BchJ and BchM interact in a 1: 1 ratio with the magnesium chelatase BchH subunit of Rhodobacter capsulatus (2010), FEBS J., 277, 4709-4721.
[Davison 2011] Davison, P.A.; Hunter, C.N. Abolition of magnesium chelatase activity by the gun5 mutation and reversal by Gun4 (2011), FEBS Lett., 585, 183-186.
[Jaschke 2011] Jaschke, P.R.; Hardjasa, A.; Digby, E.L.; Hunter, C.N.; Beatty, J.T. A bchD (magnesium chelatase) mutant of Rhodobacter sphaeroides synthesizes zinc bacteriochlorophyll through novel zinc-containing intermediates (2011), J. Biol. Chem., 286, 20313-20322.
[Tsuzuki 2011] Tsuzuki, T.; Takahashi, K.; Inoue, S.; Okigaki, Y.; Tomiyama, M.; Hossain, M.; Shimazaki, K.; Murata, Y.; Kinoshita, T. Mg-chelatase H subunit affects ABA signaling in stomatal guard cells, but is not an ABA receptor in Arabidopsis thaliana (2011), J. Plant Res., 124, 527-538.
[Shang 2010] Shang, Y.; Yan, L.; Liu, Z.Q.; Cao, Z.; Mei, C.; Xin, Q.; Wu, F.Q.; Wang, X.F.; Du, S.Y.; Jiang, T.; Zhang, X.F.; Zhao, R.; Sun, H.L.; Liu, R.; Yu, Y.T.; Zhang, D.P. The Mg-chelatase H subunit of Arabidopsis antagonizes a group of WRKY transcription repressors to relieve ABA-responsive genes of inhibition (2010), Plant Cell, 22, 1909-1935.
[Adhikari 2011] Adhikari, N.D.; Froehlich, J.E.; Strand, D.D.; Buck, S.M.; Kramer, D.M.; Larkin, R.M. GUN4-porphyrin complexes bind the ChlH/GUN5 subunit of Mg-chelatase and promote chlorophyll biosynthesis in Arabidopsis (2011), Plant Cell, 23, 1449-1467.
[Ren 2011] Ren, J.; Sun, L.; Wang, C.; Zhao, S.; Leng, P. Expression analysis of the cDNA for magnesium chelatase H subunit (CHLH) during sweet cherry fruit ripening and under stress conditions (2011), Plant Growth Regul., 63, 301-307.
[Adams 2014a] Adams, N.B.; Marklew, C.J.; Brindley, A.A.; Hunter, C.N.; Reid, J.D. Characterization of the magnesium chelatase from Thermosynechococcus elongatus (2014), Biochem. J., 457, 163-170.
[Qian 2012] Qian, P.; Marklew, C.J.; Viney, J.; Davison, P.A.; Brindley, A.A.; Soederberg, C.; Al-Karadaghi, S.; Bullough, P.A.; Grossmann, J.G.; Hunter, C.N. Structure of the cyanobacterial Magnesium Chelatase H subunit determined by single particle reconstruction and small-angle X-ray scattering (2012), J. Biol. Chem., 287, 4946-4956.
[Lundqvist 2013] Lundqvist, J.; Braumann, I.; Kurowska, M.; Mueller, A.H.; Hansson, M. Catalytic turnover triggers exchange of subunits of the magnesium chelatase AAA+ motor unit (2013), J. Biol. Chem., 288, 24012-24019.
[Adams 2013] Adams, N.B.; Reid, J.D. The allosteric role of the AAA+ domain of ChlD protein from the magnesium chelatase of synechocystis species PCC 6803 (2013), J. Biol. Chem., 288, 28727-28732.
[Du 2012] Du, S.Y.; Zhang, X.F.; Lu, Z.; Xin, Q.; Wu, Z.; Jiang, T.; Lu, Y.; Wang, X.F.; Zhang, D.P. Roles of the different components of magnesium chelatase in abscisic acid signal transduction (2012), Plant Mol. Biol., 80, 519-537.
[Tomiyama 2014a] Tomiyama, M.; Inoue, S.; Tsuzuki, T.; Soda, M.; Morimoto, S.; Okigaki, Y.; Ohishi, T.; Mochizuki, N.; Takahashi, K.; Kinoshita, T. Mg-chelatase I subunit 1 and Mg-protoporphyrin IX methyltransferase affect the stomatal aperture in Arabidopsis thaliana (2014), J. Plant Res., 127, 553-563.
[Luo 2018] Luo, S.; Luo, T.; Liu, Y.; Li, Z.; Fan, S.; Wu, C. N-terminus plus linker domain of Mg-chelatase D subunit is essential for Mg-chelatase activity in Oryza sativa (2018), Biochem. Biophys. Res. Commun., 497, 749-755 .
[Adams 2014b] Adams, N.B.; Marklew, C.J.; Qian, P.; Brindley, A.A.; Davison, P.A.; Bullough, P.A.; Hunter, C.N. Structural and functional consequences of removing the N-terminal domain from the magnesium chelatase ChlH subunit of Thermosynechococcus elongatus (2014), Biochem. J., 464, 315-322 .
[Adams 2016] Adams, N.B.; Brindley, A.A.; Hunter, C.N.; Reid, J.D. The catalytic power of magnesium chelatase a benchmark for the AAA+ ATPases (2016), FEBS Lett., 590, 1687-1693 .
[Campbell 2015] Campbell, B.; Mani, D.; Curtin, S.; Slattery, R.; Michno, J.; Ort, D.; Schaus, P.; Palmer, R.; Orf, J.; Stupar, R. Identical substitutions in magnesium chelatase paralogs result in chlorophyll-deficient soybean mutants (2015), G3 (Bethesda), 5, 123-131 .
[Ruan 2017] Ruan, B.; Gao, Z.; Zhao, J.; Zhang, B.; Zhang, A.; Hong, K.; Yang, S.; Jiang, H.; Liu, C.; Chen, G.; Peng, Y.; Dong, G.; Guo, L.; Xu, Z.; Qian, Q. The rice YGL gene encoding an Mg2+-chelatase ChlD subunit is affected by temperature for chlorophyll biosynthesis (2017), J. Plant Biol., 60, 314-321 .
[Tomiyama 2014b] Tomiyama, M.; Inoue, S.; Tsuzuki, T.; Soda, M.; Morimoto, S.; Okigaki, Y.; Ohishi, T.; Mochizuki, N.; Takahashi, K.; Kinoshita, T. Mg-chelatase I subunit 1 and Mg-protoporphyrin IX methyltransferase affect the stomatal aperture in Arabidopsis thaliana (2014), J. Plant Res., 127, 553-563 .
[Chen 2015] Chen, X.; Pu, H.; Fang, Y.; Wang, X.; Zhao, S.; Lin, Y.; Zhang, M.; Dai, H.E.; Gong, W.; Liu, L. Crystal structure of the catalytic subunit of magnesium chelatase (2015), Nat. Plants, 1, 15125 .
[Braumann 2014] Braumann, I.; Stein, N.; Hansson, M. Reduced chlorophyll biosynthesis in heterozygous barley magnesium chelatase mutants (2014), Plant Physiol. Biochem., 78, 10-14 .
[Mueller 2014] Mueller, A.H.; Sawicki, A.; Zhou, S.; Tabrizi, S.T.; Luo, M.; Hansson, M.; Willows, R.D. Inducing the oxidative stress response in Escherichia coli improves the quality of a recombinant protein magnesium chelatase ChlH (2014), Protein Expr. Purif., 101, 61-67 .
[Chekunova 2014] Chekunova, E.; Yaronskaya, E.; Yartseva, N.; Averina, N. New factors regulating magnesium chelatase in the green alga Chlamydomonas reinhardtii (2014), Russ. J. Plant Physiol., 61, 169-177 .
[Farmer 2019] Farmer, D.A.; Brindley, A.A.; Hitchcock, A.; Jackson, P.J.; Johnson, B.; Dickman, M.J.; Hunter, C.N.; Reid, J.D.; Adams, N.B.P. The ChlD subunit links the motor and porphyrin binding subunits of magnesium chelatase (2019), Biochem. J., 476, 1875-1887.
[Zhang 2018] Zhang, D.; Chang, E.; Yu, X.; Chen, Y.; Yang, Q.; Cao, Y.; Li, X.; Wang, Y.; Fu, A.; Xu, M. Molecular characterization of magnesium chelatase in soybean [Glycine max (L.) Merr.] (2018), Front. Plant Sci., 9, 720.
[Liang 2021] Liang, Y.; Wang, J.; Zeng, F.; Wang, Q.; Zhu, L.; Li, H.; Guo, N.; Chen, H. Photorespiration regulates carbon-nitrogen metabolism by magnesium chelatase D subunit in rice (2021), J. Agric. Food Chem., 69, 112-125.
[Adams 2020] Adams, N.B.P.; Bisson, C.; Brindley, A.A.; Farmer, D.A.; Davison, P.A.; Reid, J.D.; Hunter, C.N. The active site of magnesium chelatase (2020), Nat. Plants, 6, 1491-1502.
[Li 2022] Li, Y.; Wang, X.; Zhang, Q.; Shen, Y.; Wang, J.; Qi, S.; Zhao, P.; Muhammad, T.; Islam, M.M.; Zhan, X.; Liang, Y. A mutation in SlCHLH encoding a magnesium chelatase H subunit is involved in the formation of yellow stigma in tomato (Solanum lycopersicum L.) (2022), Plant Sci., 325, 111466.